Relations of Homo sapiens PYGB in HumanCyc, through Pathway Commons
The pairs below are inferred automatically from reactions and complexes. Any citations are for those, not for the pair itself.

PYGB catalyses a step that follows the step catalysed by AGL [PMID 2961257, 3346228]; DNM1 [PMID 3346228]; DNM1L [PMID 3346228]; DNM2 [PMID 3346228]; DNM3 [PMID 3346228]; LHPP [PMID 656444, 2667896, 3346228, 4130389, 6022858, 10949035 and 3 more]; LSG1 [PMID 3346228]; MTG1 [PMID 3346228]; NAXD [PMID 3346228, 21994945]; NOCT [PMID 3346228, 31147539]; NTPCR [PMID 3346228, 17291528]; PPA1 [PMID 656444, 2667896, 3346228, 4130389, 6022858, 10542310 and 5 more]; PPA2 [PMID 3346228]; PRUNE1 [PMID 3346228].
PYGB catalyses a step that precedes the step catalysed by AGL [PMID 2961257, 3346228]; GDPGP1 [PMID 3346228, 21507950]; PGM2L1 [PMID 3346228]; UGP2 [PMID 2667896, 3346228, 5348606, 5427280, 8631325, 9119383 and 1 more].
PYGB controls production of alpha-D-Glcp-(1->4)-alpha-D-Glcp-(1->4)-alpha-D-Glcp-(1->4)-D-Glcp.